MNXR189695: Lactose galactohydrolase

Reaction: alpha-lactose + H2O = alpha-D-glucose + D-galactose
Mass and charge balanced.
Compounds:
- alpha-lactose (MNXM1104434; chebi:36219), C12H22O11, charge 0, SMILES OC[C@H]1O[C@@H](O[C@H]2[C@H](O)[C@@H](O)[C@@H](O)O[C@@H]2CO)[C@H](O)[C@@H](O)[C@H]1O
- H2O (WATER; mnx:WATER), H2O, charge 0, SMILES [H]O[H]
- alpha-D-glucose (MNXM1105027; chebi:17925), C6H12O6, charge 0, SMILES OC[C@H]1O[C@H](O)[C@H](O)[C@@H](O)[C@@H]1O
- D-galactose (MNXM1108176; chebi:4139), C6H12O6, charge 0, SMILES OC[C@H]1OC(O)[C@H](O)[C@@H](O)[C@H]1O
EC numbers: 3.2.1.108 (lactase); 3.2.1.23 (beta-galactosidase)

The same reaction in each source database:
- ModelSEED rxn15230 (Lactose galactohydrolase; R01678; R_Lactose_galactohydrolase): H2O + LACT = Galactose + alpha-D-Glucose
- ModelSEED rxn31422 (R_Lactose_galactohydrolase; Lactose galactohydrolase; R_R01678_p): H2O + LACT = Galactose + alpha-D-Glucose
